Reactions and enzymes of one metabolic pathway
1. formate = H2 + CO2
   enzyme:  (EC 1.17.98); no enzyme assigned; hydrogenase (acceptor) (EC 1.12.99.6) [Escherichia coli K-12 hyaB, hybC, hyaA, hybO]
   note: natural substrates
   ids: MetaCyc FHLMULTI-RXN; BRENDA BS397400
Gene names in square brackets are Swiss-Prot proteins with that EC number.

Pathway: hydrogen production V (MetaCyc pathway; reactions matched in BKMS-react)